alpha-D-Rha4NAc-(1->3)-alpha-L-Fuc-(1->4)-beta-D-Glc-(1->3)-alpha-D-GalNAc-PP-Und (cpd47266) in ModelSEED biochemistry

formula C83H136N2O25P2, charge -2, mass 1623.933; SMILES CC(=O)N[C@H]1[C@@H](OP(=O)([O-])OP(=O)([O-])OC/C=C(/C)CC/C=C(/C)CC/C=C(/C)CC/C=C(/C)CC/C=C(/C)CC/C=C(/C)CC/C=C(/C)CC/C=C(/C)CC/C=C(\C)CC/C=C(\C)CCC=C(C)C)O[C@H](CO)[C@H](O)[C@@H]1O[C@@H]1O[C@H](CO)[C@@H](O[C@@H]2O[C@@H](C)[C@@H](O)[C@@H](O[C@H]3O[C@H](C)[C@@H](NC(C)=O)[C@H](O)[C@@H]3O)[C@@H]2O)[C@H](O)[C@H]1O; InChIKey GNZXQFICTPUWGM-KEGWKYIKSA-L

Synonyms: 4-acetamido-4-deoxy-alpha-D-rhamnopyranosyl-(1->3)-alpha-L-fucopyranosyl-(1->4)-beta-D-glucopyranosyl-(1->3)-N-acetyl-alpha-D-galactosaminyl-diphospho-ditrans,octacis-undecaprenol

MetaCyc CPD-23909

Formed in:
- GDP-4-acetamido-4,6-dideoxy-alpha-D-mannose + alpha-L-Fuc-(1->4)-beta-D-Glc-(1->3)-alpha-D-GalNAc-PP-Und <=> GDP + H+ + alpha-D-Rha4NAc-(1->3)-alpha-L-Fuc-(1->4)-beta-D-Glc-(1->3)-alpha-D-GalNAc-PP-Und (rxn59005)
- H+ [outside] + alpha-D-Rha4NAc-(1->3)-alpha-L-Fuc-(1->4)-beta-D-Glc-(1->3)-alpha-D-GalNAc-PP-Und [inside] <=> H+ [inside] + alpha-D-Rha4NAc-(1->3)-alpha-L-Fuc-(1->4)-beta-D-Glc-(1->3)-alpha-D-GalNAc-PP-Und [outside] (rxn59329)
Consumed in:
- 2 alpha-D-Rha4NAc-(1->3)-alpha-L-Fuc-(1->4)-beta-D-Glc-(1->3)-alpha-D-GalNAc-PP-Und <=> H+ + Bactoprenyl diphosphate + Escherichia coli serotype O:157 O antigen (rxn60313)